N-acylneuraminate cytidylyltransferase
Rhea reaction RHEA:80843

Enzyme classification: EC 2.7.7.43, N-acylneuraminate cytidylyltransferase
Equation: N-acetylneuraminate + CTP = CMP-N-acetyl-beta-neuraminate + diphosphate
Left side:
- N-acetylneuraminate: CHEBI:35418; formula C11H18NO9, charge -1; SMILES CC(=O)N[C@H]1[C@H]([C@H](O)[C@H](O)CO)OC(O)(C(=O)[O-])C[C@@H]1O
- CTP [CTP(4−)]: CHEBI:37563; formula C9H12N3O14P3, charge -4; SMILES Nc1ccn([C@@H]2O[C@H](COP(=O)([O-])OP(=O)([O-])OP(=O)([O-])[O-])[C@@H](O)[C@H]2O)c(=O)n1
Right side:
- CMP-N-acetyl-beta-neuraminate [CMP-N-acetyl-β-neuraminate(2−)]: CHEBI:57812; formula C20H29N4O16P, charge -2; SMILES CC(=O)N[C@H]1[C@H]([C@H](O)[C@H](O)CO)O[C@](OP(=O)([O-])OC[C@H]2O[C@@H](n3ccc(N)nc3=O)[C@H](O)[C@@H]2O)(C(=O)[O-])C[C@@H]1O
- diphosphate [diphosphate(3−)]: CHEBI:33019; formula HO7P2, charge -3; SMILES O=P([O-])([O-])OP(=O)([O-])O
Reaction SMILES (left to right): [H][C@@]1([C@H](O)[C@H](O)CO)OC(O)(C(=O)[O-])C[C@H](O)[C@H]1NC(C)=O.NC1=NC(=O)N([C@@H]2O[C@H](COP(=O)([O-])OP(=O)([O-])OP(=O)([O-])[O-])[C@@H](O)[C@H]2O)C=C1>>[H][C@@]1([C@H](O)[C@H](O)CO)O[C@](OP(=O)([O-])OC[C@H]2O[C@@H](N3C=CC(N)=NC3=O)[C@H](O)[C@@H]2O)(C(=O)[O-])C[C@H](O)[C@H]1NC(C)=O.O=P([O-])([O-])OP(=O)([O-])O
Status: approved, chemically balanced.
Gene Ontology function: GO:0008781 N-acylneuraminate cytidylyltransferase activity
Cross-references: Reactome R-HSA-4084982.4; MetaCyc RXN-9990; KEGG R01117
Specific form of: an N-acylneuraminate + CTP = a CMP-N-acyl-beta-neuraminate + diphosphate (RHEA:11344)

Enzymes curated in Swiss-Prot (9 proteins, 8 organisms):
- Campylobacter jejuni subsp. jejuni serotype O:6 (strain 81116 / NCTC 11828): HS6.5, N-acylneuraminate cytidylyltransferase (P0DY07; physiological direction left-to-right; experimental; PMID:38382015)
- Danio rerio (Zebrafish) (Brachydanio rerio): cmasb, N-acylneuraminate cytidylyltransferase B (H9BFW7; physiological direction left-to-right; experimental; PMID:22351762); cmasa, N-acylneuraminate cytidylyltransferase A (Q0E671; physiological direction left-to-right; experimental; PMID:22351762)
- Homo sapiens (Human): CMAS, N-acylneuraminate cytidylyltransferase (Q8NFW8; physiological direction left-to-right; experimental; PMID:11602804)
- Mus musculus (Mouse): Cmas, N-acylneuraminate cytidylyltransferase (Q99KK2; physiological direction left-to-right; experimental; PMID:11479279, PMID:11893746, PMID:19666032, PMID:9689047)
- Oncorhynchus mykiss (Rainbow trout) (Salmo gairdneri): cmas, N-acylneuraminate cytidylyltransferase (Q90WG6; physiological direction left-to-right; experimental; PMID:11479279)
- Bos taurus (Bovine): CMAS, N-acylneuraminate cytidylyltransferase (Q3SZM5; physiological direction left-to-right; by similarity)
- Pongo abelii (Sumatran orangutan) (Pongo pygmaeus abelii): CMAS, N-acylneuraminate cytidylyltransferase (Q5R6R5; physiological direction left-to-right; by similarity)
- Rattus norvegicus (Rat): Cmas, N-acylneuraminate cytidylyltransferase (P69060; physiological direction left-to-right; by similarity)

Literature: PMID:20491913, PMID:11602804, PMID:22351762
